Pathway figure: The respective drug targets in the overall architecture of molecular interactions for the top pathways correlating with response to Pazopanib A
Paper: Combinatorial high-throughput experimental and bioinformatic approach identifies molecular pathways linked with the sensitivity to anticancer target drugs. Larisa Venkova, et al. Oncotarget. 2015 Sep 29;6(29):27227-27238. PMC4694985, F3
Automatic matches of the figure's words to Homo sapiens gene names (unchecked): ATF4, ATM, ABL1, CREB1, FASN, RAD51, JUN, RET, TSC2, TSC1, MTOR, EIF4E, IRS1, PTEN

Caption: Schematic representation of the respective drug targets in the overall architecture of molecular interactions for the top pathways correlating with response to Pazopanib A. Sorafenib B. Sunitinib C. and Temsirolimus D. Protein targets of the respective drugs are shown in orange, intermediate molecules between pathway members and drug targets (in grey) and pathway members (in blue).
